Organism: Homo sapiens
Source: CORUM
Cell line: RINm5F cells
Purification: coimmunoprecipitation; confocal microscopy
Reference: PMID 12464600

Subunits (2):
- ARRB1 (arrestin beta 1): Beta-arrestin-1
- C5AR1 (complement C5a receptor 1): C5a anaphylatoxin chemotactic receptor 1

Complex: ARRB1-C5AR1 complex
The human complement 5a (C5a) anaphylatoxin receptor (CD88) is a G protein-coupled receptor involved in innate host defense and inflammation. Upon agonist binding, C5a receptor (C5aR) undergoes rapid phosphorylation on the six serine residues present in the C-terminal region followed by desensitization and internalization. C5aR activation is able to promote a loose association with beta-arrestins, but phosphorylation of either Ser(334)/Ser(338) or Ser(327)/Ser(338) is necessary and sufficient for the formation of a persistent complex. C5aR endocytosis was inhibited by the expression of the dominant negative mutants of dynamin (K44E) and beta-arrestin 1 (beta-arr 1-(319-418)-EGFP). Thus, the results suggest that the C5aR is internalized via a pathway dependent on beta-arrestin, clathrin, and dynamin (PMID: 12464600).
Functions: G protein-coupled receptor internalization; G protein-coupled receptor signaling pathway; regulation of signal transduction by receptor internalization; complement component C5a signaling pathway; clathrin-dependent endocytosis
